USP34: innate immunity interactions
Curated in InnateDB. Organism: Homo sapiens.

- ZNF707 interacts with USP34 (physical association). anti tag coimmunoprecipitation, epithelial cell, embryonic kidney cell line, PMID 26186194